# Tubulin alpha-4A chain (gene TUBA4A, UniProt P68366, HMDBP08598, locus 2q35); also called Alpha-tubulin 1, Testis-specific alpha-tubulin, Tubulin H2-alpha, Tubulin alpha-1 chain

Organism: Homo sapiens
EC: 3.6.5.-
Location: Cytoplasmic
General function: Involved in structural molecule activity
Specific function: Tubulin is the major constituent of microtubules. It binds two moles of GTP, one at an exchangeable site on the beta chain and one at a non-exchangeable site on the alpha-chain
Domains: Tubulin (PF00091), Tubulin_C (PF03953)

## Associated metabolites
Guanosine triphosphate; Vincristine (PMID 20691709, 20442307, 11168494); Podofilox (PMID 20979080, 20814887, 20810285, 20657644, 19286405, 1411635); Cabazitaxel

## Gene Ontology
Component: microtubule; macromolecular complex; protein complex
Function: guanyl nucleotide binding; gtpase activity; structural molecule activity; gtp binding; guanyl ribonucleotide binding; binding; nucleoside-triphosphatase activity; purine nucleotide binding; pyrophosphatase activity; hydrolase activity, acting on acid anhydrides, in phosphorus-containing anhydrides; hydrolase activity, acting on acid anhydrides; hydrolase activity; catalytic activity; nucleotide binding
Process: protein complex assembly; cellular process; cellular component organization or biogenesis; cellular component organization; cellular component assembly; macromolecular complex assembly; cellular protein complex assembly; microtubule-based process; microtubule-based movement; protein polymerization

## References
PMID 14702039, PMID 15489334, PMID 15592455, PMID 19608861, PMID 18669648, PMID 18691976, PMID 17924679, PMID 18088087, PMID 19524510, PMID 3029670